MNXR145768: Ferredoxin-nitrate reductase

Reaction: nitrite + 2 an oxidized ferredoxin [iron-sulfur] cluster + H2O = 2 a reduced ferredoxin [iron-sulfur] cluster + 2 H(+) + nitrate
Mass and charge balanced.
Compounds:
- nitrite (MNXM107; chebi:16301), NO2, charge -1, SMILES O=N[O-]
- an oxidized ferredoxin [iron-sulfur] cluster (MNXM178; metacycM:Oxidized-ferredoxins), Fe2S2*8, charge 2, SMILES [*][*][Fe+3]1([*][*])[S-2][Fe+3]([*][*])([*][*])[S-2]1
- H2O (WATER; mnx:WATER), H2O, charge 0, SMILES [H]O[H]
- a reduced ferredoxin [iron-sulfur] cluster (MNXM169; metacycM:Reduced-ferredoxins), Fe2S2*8, charge 1, SMILES [*][*][Fe+2]1([*][*])[S-2][Fe+3]([*][*])([*][*])[S-2]1
- H(+) (MNXM1; mnx:PROTON), H, charge 1, SMILES [H+]
- nitrate (MNXM732398; chebi:17632), NO3, charge -1, SMILES O=[N+]([O-])[O-]
EC numbers: 1.7.7.2 (ferredoxin--nitrate reductase)

The same reaction in each source database:
- BiGG NAR_syn (Ferredoxin-nitrate reductase): H2O H2O + Nitrite + 2 Oxidized ferredoxin = 2 H+ + Nitrate + 2 Reduced ferredoxin
- BiGG NTRARf2 (Nitrite reductase (ferredoxin)): H2O H2O + Nitrite + 2 Oxidized ferredoxin = 2 H+ + Nitrate + 2 Reduced ferredoxin
- MetaCyc 1.7.7.2-RXN: nitrite + 2 an oxidized ferredoxin [iron-sulfur] cluster + H2O <= nitrate + 2 a reduced ferredoxin [iron-sulfur] cluster + 2 H+
- ModelSEED rxn05894 (nitrite:ferredoxin oxidoreductase; Nitrite:ferredoxin oxidoreductase; R00791): H2O + Nitrite + 2 Oxidizedferredoxin = 3 H+ + Nitrate + 2 Reducedferredoxin
